Compound: Nitroglycerin
KEGG compound C07455
Also called: Glyceryl trinitrate

## Properties
* Formula: C3H5N3O9
* Exact mass: 227.0026
* Mol weight: 227.09

## Comment
* Same as: D00515

## Cross-references
* CAS: 55-63-0
* PubChem: 9658
* PDB-CCD: TNG[PDBj]
* NIKKAJI: J4.491A
